One subsystem of Curated model of A. baumannii AB0057 (BioModels MODEL2406250011), a genome-scale metabolic model of Acinetobacter baumannii AB0057: 31 reactions and 27 genes.

reaction | equation | compartment | EC | gene rule | PMID
4-amino-4-deoxychorismate synthase | chorismate + L-glutamine → 4-amino-4-deoxychorismate + L-glutamate(1-) | cytoplasm | 2.6.1.85 | 480119.5.peg.2687 or 480119.5.peg.720 | -
4-aminobenzoate synthase | 4-amino-4-deoxychorismate → 4-Aminobenzoate + H+ + pyruvate | cytoplasm | 4.1.3.38 | 480119.5.peg.2687 or 480119.5.peg.720 | -
Dihydropteroate synthase | 2-Amino-4-hydroxy-6-hydroxymethyl-7,8-dihydropteridine + 4-Aminobenzoate → Dihydropteroate + H2O | cytoplasm | 2.5.1.15 | g.1744.peg.2604 or g.1744.peg.1877 or g.1744.peg.2516 | -
Dihydrofolate synthase | ATP + Dihydropteroate + L-glutamate(1-) → ADP + 7,8-Dihydrofolate + H+ + phosphate | cytoplasm | 6.3.2.12, 6.3.2.17 | 480119.5.peg.3238 | -
dihydrofolate reductase | 7,8-Dihydrofolate + NADP+ ⇌ Folate + NADPH | cytoplasm | 1.5.1.3 | g.1744.peg.3458 | -
Dihydrofolate reductase | 7,8-Dihydrofolate + H+ + NADPH ⇌ NADP+ + 5,6,7,8-Tetrahydrofolate | cytoplasm | 1.5.1.3 | 480119.5.peg.531 | -
Folylpolyglutamate synthetase | ATP + 4 L-glutamate(1-) + 5,6,7,8-Tetrahydrofolate → pentaglutamyl folate (THF) + ADP + 3 H2O + H+ + phosphate | cytoplasm | 6.3.2.17 | 480119.5.peg.3238 | -
Folylpolyglutamate synthetase | ATP + L-glutamate(1-) + 5,6,7,8-Tetrahydrofolate → ADP + H+ + phosphate + Tetrahydrofolyl-[Glu](2) | cytoplasm | 6.3.2.17 | g.1744.peg.2782 and g.1744.peg.2782 | -
Formate-Tetrahydrofolate Ligase | ATP + Formate + 5,6,7,8-Tetrahydrofolate → 10-Formyltetrahydrofolate + ADP + phosphate | cytoplasm | 6.3.2.17 | - | -
Folylpolyglutamate synthetase (10fthf) | 10-Formyltetrahydrofolate + ATP + 4 L-glutamate(1-) → 10-formyltetrahydrofolate-[Glu](5) + ADP + 3 H2O + H+ + phosphate | cytoplasm | 6.3.2.17 | g.1744.peg.2782 and g.1744.peg.2782 | -
Formyltetrahydrofolate deformylase | 10-Formyltetrahydrofolate + H2O → Formate + H+ + 5,6,7,8-Tetrahydrofolate | cytoplasm | 3.5.1.10 | g.1744.peg.3561 | -
Glutamate formiminotransferase (EC 2.1.2.5) @ Glutamate formyltransferase | 5-Formiminotetrahydrofolate + L-glutamate(1-) ⇌ N-Formimidoyl-L-glutamate + H+ + 5,6,7,8-Tetrahydrofolate | cytoplasm | 2.1.2.5 | g.1744.peg.3700 | -
Glycine Cleavage System | Glycine + NAD+ + 5,6,7,8-Tetrahydrofolate → CO2 + 5,10-Methylenetetrahydrofolate + NADH + Ammonium | cytoplasm | 2.1.2.10, 1.4.4.2, 1.8.1.4 | g.1744.peg.2783 | -
methylenetetrahydrofolate reductase NADPH2 | 5-Methyltetrahydrofolate + NADP+ ⇌ 2 H+ + 5,10-Methylenetetrahydrofolate + NADPH | cytoplasm | 1.5.1.20 | g.1744.peg.1160 or g.1744.peg.1442 | -
Methylenetetrahydrofolate dehydrogenase (NADP) | 5,10-Methylenetetrahydrofolate + NADP+ ⇌ 5,10-Methenyltetrahydrofolate + NADPH | cytoplasm | 1.5.1.5 | g.1744.peg.2493 and g.1744.peg.2493 | -
aminomethyltransferase | 5-formyltetrahydrofolate(2-) + H+ ⇌ H2O + 5,10-Methenyltetrahydrofolate | cytoplasm | - | g.1744.peg.2783 | -
Methenyltetrahydrofolate cyclohydrolase | H2O + 5,10-Methenyltetrahydrofolate ⇌ 10-Formyltetrahydrofolate + H+ | cytoplasm | 3.5.4.9, 1.5.1.15 | g.1744.peg.2493 and g.1744.peg.2493 | -
MTHFD2 | 5,10-Methylenetetrahydrofolate + NAD+ ⇌ 5,10-Methenyltetrahydrofolate + NADH | cytoplasm | 1.5.1.5, 1.5.1.15 | - | -
5-Methyltetrahydrofolate:NAD+ Oxidoreductase / Ec:1.5.1.20 | 5-Methyltetrahydrofolate + NAD+ ⇌ 2 H+ + 5,10-Methylenetetrahydrofolate + NADH | cytoplasm | 1.5.1.20 | g.1744.peg.1160 or g.1744.peg.1442 | -
Dihydropteroate synthase | 4-Aminobenzoate + 6-hydroxymethyl-dihydropterin pyrophosphate → Dihydropteroate + Diphosphate | cytoplasm | 2.5.1.15 | 480119.5.peg.264 or 480119.5.peg.293 or 480119.5.peg.2982 | -
Dihydropteroate synthase | 2-Amino-4-hydroxy-6-hydroxymethyl-7,8-dihydropteridine diphosphate + 4-Aminobenzoate → Dihydropteroate + Diphosphate | cytoplasm | 2.5.1.15 | g.1744.peg.1877 or g.1744.peg.2604 or g.1744.peg.2516 | -
Alkaline phosphatase  Dihydroneopterin | 7,8-dihydroneopterin 3-triphosphate(4-) + 3 H2O → Dihydroneopterin + 2 H+ + 3 phosphate | cytoplasm | 3.1.3.1 | g.1744.peg.3730 | -
Dihydroneopterin aldolase | Dihydroneopterin → 2-Amino-4-hydroxy-6-hydroxymethyl-7,8-dihydropteridine + glycolaldehyde | cytoplasm | 4.1.2.25 | g.1744.peg.1552 | -
2-amino-4-hydroxy-6-hydroxymethyldihydropteridine diphosphokinase | 2-Amino-4-hydroxy-6-hydroxymethyl-7,8-dihydropteridine + ATP → 2-Amino-4-hydroxy-6-hydroxymethyl-7,8-dihydropteridine diphosphate + AMP + H+ | cytoplasm | 2.7.6.3 | g.1744.peg.1340 or g.1744.peg.3231 | -
Dihydroneopterin aldolase reversible | Dihydroneopterin → 6-hydroxymethyl dihydropterin + glycolaldehyde | cytoplasm | 4.1.2.25 | 480119.5.peg.2392 | -
6-hydroxymethyl-dihydropterin pyrophosphokinase | 6-hydroxymethyl dihydropterin + ATP → 6-hydroxymethyl-dihydropterin pyrophosphate + AMP + H+ | cytoplasm | 2.7.6.3 | 480119.5.peg.2391 or 480119.5.peg.672 | -
5 formethyltetrahydrofolate cyclo ligase | 5-formyltetrahydrofolate(2-) + ATP → ADP + 5,10-Methenyltetrahydrofolate + phosphate | cytoplasm | 6.3.3.2 | g.1744.peg.486 | -
GTP 7,8-8,9-dihydrolase Folate biosynthesis EC:3.5.4.16 | GTP + H2O → Formamidopyrimidine nucleoside triphosphate | cytoplasm | 3.5.4.16 | g.1744.peg.1076 | -
Formamidopyrimidine nucleoside triphosphate 7,8-8,9-dihydrolase Folate biosynthesis EC:3.5.4.16 | Formamidopyrimidine nucleoside triphosphate + H2O → 2,5-Diaminopyrimidine nucleoside triphosphate + Formate + H+ | cytoplasm | 3.5.4.16 | g.1744.peg.1076 | -
GTP 7,8-8,9-dihydrolase Folate biosynthesis EC:3.5.4.16 | 2,5-Diaminopyrimidine nucleoside triphosphate → 2,5-Diamino-6-(5-triphosphoryl-3,4-trihydroxy-2-oxopentyl)- amino-4-oxopyrimidine | cytoplasm | 3.5.4.16 | g.1744.peg.1076 | -
2-Amino-4-hydroxy-6-(erythro-1,2,3-trihydroxypropyl) dihydropteridine triphosphate 7,8-8,9-dihydrolase Folate biosynthesis EC:3.5.4.16 | 7,8-dihydroneopterin 3-triphosphate(4-) + H2O → 2,5-Diamino-6-(5-triphosphoryl-3,4-trihydroxy-2-oxopentyl)- amino-4-oxopyrimidine | cytoplasm | 3.5.4.16 | g.1744.peg.1076 | -

Subsystem: Folate metabolism